Candidate Homo sapiens genes, from OCR of the figure and alias matching: GCLC, GCLM, TXN, SRXN1, PKM, PGD, ACLY, FASN, PPAT, MTHFD2, IL1B, PSMA3, ATG2B, ATG7, ATG4C, ATG5

Caption: Biological Functions of Nrf2. As a transcription factor, Nrf2 is a central regulator of anti-oxidative responses and detoxification mechanisms. It also induces the expression of genes in intermediary metabolism and multiple pathways in proteostasis such as the proteasomal degradation of proteins and degradation of protein aggregates through autophagy. In addition, Nrf2 directly inhibits inflammation by inhibiting expression of IL-6 and IL-1β. Specific pathways that Nrf2 regulates in each biological functional group are in bold with examples of specific Nrf2 transcriptional gene targets in each pathway. Abbreviations of Nrf2 target genes in the pathways: SOD-superoxide dismutase; GPX, glutathione peroxidase; PRDX-peroxiredoxin; GCLC-glutamyl-cysteine ligase, catalytic; GCLM-glutamyl-cysteine ligase, modifier; GS-glutathione synthetase; GR-glutathione reductase; TXN-thioredoxin; TXNRD-thioredoxin reductase; SRXN-sulfiredoxin; NQO1-NAD(P)H dehydrogenase quinone-1; GST-glutathione-S-transferase; SULT-sulfotransferase; UGT-UDP-glucuronosyltransferase; HO-1-heme oxygenase 1; BVR-biliverdin reductase; IL-6-interleukin 6; IL-1β-interleukin 1β; PSMA-proteasome 20S subunit alpha; PSMB-proteasome 20S subunit beta; SQSTM-Sequestosome; ATG2B-autophagy related 2B; ATG4C-autophagy related 4C cysteine peptidase; ATG5 or 7-autophagy related 5 or 7; HK-hexokinase; PKM-pyruvate kinase muscular; G6PDH-glucose 6 phosphate dehydrogenase; PGD- 6-phosphogluconate dehydrogenase; FASN-fatty acid synthase; ACLY-ATP-citrate lyase; PPAT-Phosphoribosyl Pyrophosphate Amidotransferase; MTHFD2-Methylenetetrahydrofolate Dehydrogenase/Cyclohydrolase. Abbreviations in pathways (bold font): ROS-reactive oxygen species; ER-endoplasmic reticulum; UPR-unfolded protein response; PPP-pentose phosphate pathway.
Paper: The Potential of Nrf2 Activation as a Therapeutic Target in Systemic Lupus Erythematosus. Michelle T. Barati, et al. Metabolites. 2022 Feb;12(2):151. PMC8876688, F1
Pathway figure: Potential of Nrf2 Activation as a Therapeutic Target in Systemic Lupus Erythematosus
